One subsystem of Model Exported from COBRA Toolbox (BioModels BIOMD0000001089), a genome-scale metabolic model of an unnamed organism: 901 reactions and 418 genes (part 2 of 5).

reaction | equation | compartment | EC | gene rule | PMID
Glutathione: 5-HPETE oxidoreductase | 2 GSH + 5(S)-HPETE ⇌ H2O + Oxidized glutathione + 5-HETE | cytosol | 1.11.1.9 | peg3_1586 | -
Glutathione:hydrogen-peroxide oxidoreductase | 2 GSH + H2O2 → 2 H2O + Oxidized glutathione | cytosol | 1.11.1.9 | peg3_1586 or peg3_1586 | -
4 methyl 2 oxopentanoate NAD oxidoreductase CoA mehtylpropanoylating | CoA + NAD + 4MOP → NADH + CO2 + Isovaleryl-CoA | cytosol | 1.2.1.25 | unknown gene | -
3-methylbutanoyl-CoA:[acyl-carrier-protein] transferase | ACP + Isovaleryl-CoA ⇌ H+ + CoA + isovaleryl-ACP | cytosol | 2.3.1.0 | peg3_1423 | -
3-methylbutanoyl-ACP:malonyl-[acyl-carrier-protein] C-acyltransferase (decarboxylating) | Malonyl-acyl-carrierprotein- + isovaleryl-ACP → ACP + CO2 + 5-methyl-3-oxo-hexanoyl-ACP | cytosol | 2.3.1.0 | (peg3_1413 or peg3_1426) and peg3_1421 | -
Acyl carrier protein acetyltransferase | CoA + Myristoyl-ACP ⇌ Myristoyl-CoA + ACP | cytosol | - | peg3_1423 | -
stearyl-ACP:[acyl-carrier-protein] transferase | H+ + CoA + Octodecanoyl-ACP ⇌ ACP + strcoa | cytosol | 2.3.1.3 | peg3_1423 | -
13-methyl-tetra-decanoyl-ACP:[acyl-carrier-protein] transferase | 2 H+ + CoA + 13-methyl-tetra-decanoyl-ACP ⇌ ACP + fa3coa | cytosol | 2.3.1.0 | peg3_1423 | -
2-methylbutanoyl-CoA:[acyl-carrier-protein] transferase | ACP + 2-Methylbutyryl-CoA ⇌ H+ + CoA + 2-methylbutyryl-ACP | cytosol | 2.3.1.0 | peg3_1423 | -
4-methyl-3-oxo-hexanoyl-ACP:malonyl-[acyl-carrier-protein] C-acyltransferase (decarboxylating) | Malonyl-acyl-carrierprotein- + 2-methylbutyryl-ACP → ACP + CO2 + 4-methyl-3-oxo-hexanoyl-ACP | cytosol | 2.3.1.0 | peg3_1421 and (peg3_1413 or peg3_1426) | -
2-methylpropionyl-CoA:[acyl-carrier-protein] transferase | ACP + Isobutyryl-CoA ⇌ H+ + CoA + isobutyryl-ACP | cytosol | 2.3.1.0 | peg3_1423 | -
2-methylpropionyl-ACP:malonyl-[acyl-carrier-protein] C-acyltransferase (decarboxylating) | Malonyl-acyl-carrierprotein- + isobutyryl-ACP → ACP + CO2 + 4-methyl-3-oxo-pentanoyl-ACP | cytosol | 2.3.1.0 | (peg3_1413 or peg3_1426) and peg3_1421 | -
Acyl carrier protein acetyltransferase | H+ + CoA + hexadecanoyl-acp ⇌ ACP + Palmitoyl-CoA | cytosol | - | peg3_1423 | -
Palmitoyl-CoA:retinol O-acyltransferase | Palmitoyl-CoA + Retinol ⇌ CoA + Retinol palmitate | cytosol | 2.3.1.76 | peg3_285 | -
Palmitoyl-CoA:retinol O-acyltransferase | Palmitoyl-CoA + 11-cis-Retinol ⇌ CoA + 11-cis-Retinyl palmitate | cytosol | 2.3.1.76 | peg3_285 | -
14-methyl-hexa-decanoyl-ACP:[acyl-carrier-protein] transferase | 2 H+ + CoA + 14-methyl-hexa-decanoyl-ACP ⇌ ACP + fa12coa | cytosol | 2.3.1.0 | peg3_1423 | -
anteisoheptadecanoyl-1-acylglycerol-3-phosphate O-acyltransferase | fa12coa + 1-anteisoheptadecanoyl-sn-glycerol 3-phosphate → H+ + CoA + 1,2-dianteisoheptadecanoyl-sn-glycerol 3-phosphate | cytosol | 2.3.1.51 | unknown gene | -
anteisoheptadecanoyl-Diacylglycerol kinase | ATP + 1,2-Dianteisoheptadecanoyl-sn-glycerol ⇌ ADP + 1,2-dianteisoheptadecanoyl-sn-glycerol 3-phosphate | cytosol | 2.7.1.107 | peg3_918 | -
anteisoheptadecanoyl-phosphatidate cytidylyltransferase | CTP + 1,2-dianteisoheptadecanoyl-sn-glycerol 3-phosphate ⇌ PPi + H+ + CDP-1,2-dianteisoheptadecanoylglycerol | cytosol | 2.7.7.41 | peg3_1012 | -
anteisoheptadecanoyl-CDPdiacylglycerol:sn-glycerol-3-phosphate 3-phosphatidyltransferase | Glycerol-3-phosphate + CDP-1,2-dianteisoheptadecanoylglycerol ⇌ CMP + Dianteisoheptadecanoylphosphatidylglycerophosphate | cytosol | 2.7.8.5 | peg3_619 | -
anteisoheptadecanoyl-Phosphatidylglycerophosphate phosphohydrolase | H2O + Dianteisoheptadecanoylphosphatidylglycerophosphate → H+ + Phosphate + Dianteisoheptadecanoylphosphatidylglycerol | cytosol | 3.1.3.27 | unknown gene | -
anteisoheptadecanoyl-cardiolipin synthase | 2 Dianteisoheptadecanoylphosphatidylglycerol ⇌ Glycerol + Anteisoheptadecanoylcardiolipin (B. subtilis) | cytosol | - | peg3_623 | -
stearoyl-cardiolipin synthase | 2 Phosphatidylglycerol dioctadecanoyl ⇌ Glycerol + Stearoylcardiolipin (B. subtilis) | cytosol | - | peg3_623 | -
Glycerophosphodiester phosphodiesterase (Glycerophosphoglycerol) | H2O + Glycerophosphoglycerol ⇌ H+ + Glycerol + Glycerol-3-phosphate | cytosol | 3.1.4.46 | peg3_957 or peg3_956 or peg3_474 or peg3_958 or peg3_587 | -
anteisopentadecanoyl-CDPdiacylglycerol:sn-glycerol-3-phosphate 3-phosphatidyltransferase | Glycerol-3-phosphate + CDP-1,2-dianteisopentadecanoylglycerol ⇌ CMP + Dianteisopentadecanoylphosphatidylglycerophosphate | cytosol | 2.7.8.5 | peg3_619 | -
Phosphatidylglycerol synthase (n-C16:0) | Glycerol-3-phosphate + CDP-1,2-dihexadecanoylglycerol ⇌ CMP + Phosphatidylglycerophosphate dihexadecanoyl | cytosol | 2.7.8.5 | peg3_619 | -
Phosphatidylglycerol synthase (n-C18:1) | Glycerol-3-phosphate + CDP-1,2-dioctadec-11-enoylglycerol ⇌ CMP + Phosphatidylglycerophosphate dioctadec-11-enoyl | cytosol | 2.7.8.5 | peg3_619 | -
isohexadecanoyl-CDPdiacylglycerol:sn-glycerol-3-phosphate 3-phosphatidyltransferase | Glycerol-3-phosphate + CDP-1,2-diisohexadecanoylglycerol ⇌ CMP + Diisohexadecanoylphosphatidylglycerophosphate | cytosol | 2.7.8.5 | peg3_619 | -
Phosphatidylglycerol synthase (n-C18:0) | Glycerol-3-phosphate + CDP-1,2-dioctadecanoylglycerol ⇌ CMP + Phosphatidylglycerophosphate dioctadecanoyl | cytosol | 2.7.8.5 | peg3_619 | -
sn-Glycero-3-phosphoethanolamine glycerophosphohydrolase | H2O + Glycerophosphoethanolamine ⇌ H+ + Glycerol-3-phosphate + Aminoethanol | cytosol | 3.1.4.2, 3.1.4.46 | peg3_958 or peg3_474 or peg3_956 or peg3_957 or peg3_587 | -
Phosphatidylglycerol synthase (n-C14:0) | Glycerol-3-phosphate + CDP-1,2-ditetradecanoylglycerol ⇌ CMP + Phosphatidylglycerophosphate ditetradecanoyl | cytosol | 2.7.8.5 | peg3_619 | -
isoheptadecanoyl-CDPdiacylglycerol:sn-glycerol-3-phosphate 3-phosphatidyltransferase | Glycerol-3-phosphate + CDP-1,2-diisoheptadecanoylglycerol ⇌ CMP + Diisoheptadecanoylphosphatidylglycerophosphate | cytosol | 2.7.8.5 | peg3_619 | -
isoheptadecanoyl-Phosphatidylglycerophosphate phosphohydrolase | H2O + Diisoheptadecanoylphosphatidylglycerophosphate → H+ + Phosphate + Diisoheptadecanoylphosphatidylglycerol | cytosol | 3.1.3.27 | unknown gene | -
isoheptadecanoyl-cardiolipin synthase | 2 Diisoheptadecanoylphosphatidylglycerol ⇌ Glycerol + Isoheptadecanoylcardiolipin (B. subtilis) | cytosol | - | peg3_623 | -
glycerol transport in/out via diffusion reversible | Glycerol [cytosol] ⇌ Glycerol [extracellular space] | several | - | peg3_236 | -
isohexadecanoyl-cardiolipin synthase | 2 Diisohexadecanoylphosphatidylglycerol ⇌ Glycerol + Isohexadecanoylcardiolipin (B. subtilis) | cytosol | - | peg3_623 | -
palmitoyl-cardiolipin synthase | 2 Phosphatidylglycerol dihexadecanoyl ⇌ Glycerol + Palmitoylcardiolipin (B. subtilis) | cytosol | - | peg3_623 | -
isotetradecanoyl-cardiolipin synthase | 2 Diisotetradecanoylphosphatidylglycerol ⇌ Glycerol + Isotetradecanoylcardiolipin (B. subtilis) | cytosol | - | peg3_623 | -
Glycerol:NAD+ oxidoreductase | NAD + Glycerol ⇌ H+ + NADH + D-Glyceraldehyde | cytosol | 1.1.1.-, 1.1.1.1, 1.1.1.21 | peg3_1252 or peg3_1625 | -
anteisopentadecanoyl-cardiolipin synthase | 2 Dianteisopentadecanoylphosphatidylglycerol ⇌ Glycerol + Anteisopentadecanoylcardiolipin (B. subtilis) | cytosol | - | peg3_623 | -
isotetradecanoyl-CDPdiacylglycerol:sn-glycerol-3-phosphate 3-phosphatidyltransferase | Glycerol-3-phosphate + CDP-1,2-diisotetradecanoylglycerol ⇌ CMP + Diisotetradecanoylphosphatidylglycerophosphate | cytosol | 2.7.8.5 | peg3_619 | -
Phosphatidylglycerol synthase (n-C12:0) | Glycerol-3-phosphate + CDP-1,2-didodecanoylglycerol ⇌ CMP + Phosphatidylglycerophosphate didodecanoyl | cytosol | 2.7.8.5 | peg3_619 | -
Phosphatidylglycerol synthase (n-C16:1) | Glycerol-3-phosphate + CDP-1,2-dihexadec-9-enoylglycerol ⇌ CMP + Phosphatidylglycerophosphate dihexadec-9-enoyl | cytosol | 2.7.8.5 | peg3_619 | -
CTP:sn-glycerol-3-phosphate cytidylyltransferase | CTP + Glycerol-3-phosphate → PPi + CDPglycerol | cytosol | 2.7.7.39 | unknown gene | -
anteisoheptadecanoyl-lipoteichoic acid synthesis (n=24), linked, unsubstituted | 24 CDPglycerol + Diglucosyl-1,2 dianteisoheptadecanoylglycerol → 24 H+ + 24 CMP + Anteisoheptadecanoyllipoteichoic acid (n=24), linked, unsubstituted | cytosol | 2.7.8.12 | unknown gene | -
anteisoheptadecanoyl-lipoteichoic acid synthesis (n=24), linked, glucose substituted | 24 UDP-glucose + Anteisoheptadecanoyllipoteichoic acid (n=24), linked, unsubstituted ⇌ 24 UDP + Anteisoheptadecanoyllipoteichoic acid (n=24), linked, glucose substituted | cytosol | 2.4.1.52 | peg3_1581 or peg3_1582 or peg3_1257 or peg3_1580 or peg3_1583 | -
anteisoheptadecanoyl-lipoteichoic acid synthesis (n=24), unlinked, D-alanine substituted | 24 ATP + 24 D-Alanine + Anteisoheptadecanoyllipoteichoic acid (n=24), linked, unsubstituted → 24 PPi + 48 H+ + 24 AMP + Anteisoheptadecanoyllipoteichoic acid (n=24), linked, D-alanine substituted | cytosol | - | peg3_1401 | -
anteisoheptadecanoyl-lipoteichoic acid synthesis (n=24), linked, N-acetylglucosamine substituted | 24 UDP-N-acetylglucosamine + Anteisoheptadecanoyllipoteichoic acid (n=24), linked, unsubstituted → 24 UDP + Anteisoheptadecanoyllipoteichoic acid (n=24), linked, N-acetyl-D-glucosamine | cytosol | 2.7.8.- | unknown gene | -
isoheptadecanoyl-lipoteichoic acid synthesis (n=24), linked, unsubstituted | 24 CDPglycerol + Diglucosyl-1,2 diisoheptadecanoylglycerol → 24 H+ + 24 CMP + Isoheptadecanoyllipoteichoic acid (n=24), linked, unsubstituted | cytosol | 2.7.8.12 | unknown gene | -
isoheptadecanoyl-lipoteichoic acid synthesis (n=24), linked, glucose substituted | 24 UDP-glucose + Isoheptadecanoyllipoteichoic acid (n=24), linked, unsubstituted ⇌ 24 UDP + Isoheptadecanoyllipoteichoic acid (n=24), linked, glucose substituted | cytosol | 2.4.1.52 | peg3_1257 or peg3_1582 or peg3_1581 or peg3_1580 or peg3_1583 | -
isoheptadecanoyl-lipoteichoic acid synthesis (n=24), unlinked, D-alanine substituted | 24 ATP + 24 D-Alanine + Isoheptadecanoyllipoteichoic acid (n=24), linked, unsubstituted → 24 PPi + 48 H+ + 24 AMP + Isoheptadecanoyllipoteichoic acid (n=24), linked, D-alanine substituted | cytosol | - | peg3_1401 | -
isoheptadecanoyl-lipoteichoic acid synthesis (n=24), linked, N-acetylglucosamine substituted | 24 UDP-N-acetylglucosamine + Isoheptadecanoyllipoteichoic acid (n=24), linked, unsubstituted → 24 UDP + Isoheptadecanoyllipoteichoic acid (n=24), linked, N-acetyl-D-glucosamine | cytosol | 2.7.8.- | unknown gene | -
stearoyl-lipoteichoic acid synthesis (n=24), linked, unsubstituted | 24 CDPglycerol + Diglucosyl-1,2 distearoylglycerol → 24 H+ + 24 CMP + Stearoyllipoteichoic acid (n=24), linked, unsubstituted | cytosol | 2.7.8.12 | unknown gene | -
stearoyl-lipoteichoic acid synthesis (n=24), linked, glucose substituted | 24 UDP-glucose + Stearoyllipoteichoic acid (n=24), linked, unsubstituted ⇌ 24 UDP + Stearoyllipoteichoic acid (n=24), linked, glucose substituted | cytosol | 2.4.1.52 | peg3_1582 or peg3_1257 or peg3_1581 or peg3_1580 or peg3_1583 | -
stearoyl-lipoteichoic acid synthesis (n=24), unlinked, D-alanine substituted | 24 ATP + 24 D-Alanine + Stearoyllipoteichoic acid (n=24), linked, unsubstituted → 24 PPi + 48 H+ + 24 AMP + Stearoyllipoteichoic acid (n=24), linked, D-alanine substituted | cytosol | - | peg3_1401 | -
stearoyl-lipoteichoic acid synthesis (n=24), linked, N-acetylglucosamine substituted | 24 UDP-N-acetylglucosamine + Stearoyllipoteichoic acid (n=24), linked, unsubstituted → 24 UDP + Stearoyllipoteichoic acid (n=24), linked, N-acetyl-D-glucosamine | cytosol | 2.7.8.- | unknown gene | -
anteisoheptadecanoyl-glycerol-3-phosphate O-acyltransferase | Glycerol-3-phosphate + fa12coa → CoA + 1-anteisoheptadecanoyl-sn-glycerol 3-phosphate | cytosol | 2.3.1.15 | unknown gene | -
isoheptadecanoyl-glycerol-3-phosphate O-acyltransferase | Glycerol-3-phosphate + fa11coa → CoA + 1-isoheptadecanoyl-sn-glycerol 3-phosphate | cytosol | 2.3.1.15 | unknown gene | -
Lysophospholipase L1 (2-acylglycerophosphotidate, n-C18:0) (periplasm) | H+ + Glycerol-3-phosphate + ocdca → H2O + 1-octadecanoyl-sn-glycerol 3-phosphate | cytosol | 3.1.1.5 | unknown gene | -
Phospholipase A2 (phosphatidate, n-C18:0) (periplasm) | 2 H+ + ocdca + 1-octadecanoyl-sn-glycerol 3-phosphate → H2O + 1,2-dioctadecanoyl-sn-glycerol 3-phosphate | cytosol | 3.1.1.4 | unknown gene | -
CDP-diacylglycerol synthetase (n-C18:0) | CTP + 1,2-dioctadecanoyl-sn-glycerol 3-phosphate ⇌ PPi + H+ + CDP-1,2-dioctadecanoylglycerol | cytosol | 2.7.7.41 | peg3_1012 | -
diacylglycerol kinase (n-C18:0) | ATP + 1,2-Diacyl-sn-glycerol dioctadecanoyl ⇌ ADP + 1,2-dioctadecanoyl-sn-glycerol 3-phosphate | cytosol | 2.7.1.107 | peg3_918 | -
ethanolamine ammonia lyase acetaldehyde forming | Aminoethanol ⇌ NH3 + Acetaldehyde | cytosol | 4.3.1.7 | peg3_234 | -
acetaldehyde:NAD+ oxidoreductase (CoA-acetylating) | CoA + NAD + Acetaldehyde ⇌ H+ + Acetyl-CoA + NADH | cytosol | 1.2.1.10 | peg3_1625 | -
Acetyl-CoA:L-2,3,4,5-tetrahydrodipicolinate N2-acetyltransferase | H2O + Acetyl-CoA + tetrahydrodipicolinate ⇌ CoA + L-2-Acetamido-6-oxopimelate | cytosol | 2.3.1.89 | peg3_1030 | -
acetyl CoA 3 methyl 2 oxobutanoate C acetyltransferase thioester hydrolysing carboxymethyl forming | H2O + Acetyl-CoA + 3-Methyl-2-oxobutanoate → H+ + CoA + 2-Isopropylmalate | cytosol | 2.3.3.13, 4.1.3.12 | peg3_1101 | -
2-Isopropylmalate hydro-lyase | 2-Isopropylmalate ⇌ H2O + 2-Isopropylmaleate | cytosol | 4.2.1.33 | peg3_1103 or (unknown gene and peg3_1103) | -
3-Isopropylmalate hydro-lyase | 3-Isopropylmalate ⇌ H2O + 2-Isopropylmaleate | cytosol | 4.2.1.33 | peg3_1103 or (unknown gene and peg3_1103) | -
Spermidine acetyltransferase | Acetyl-CoA + Spermidine → H+ + CoA + N1-Acetylspermidine | cytosol | 2.3.1.57 | peg3_639 | -
Spermidine acetyltransferase (N8) | Acetyl-CoA + Spermidine → H+ + CoA + N8-Acetylspermidine | cytosol | 2.3.1.57 | peg3_639 | -
Acetyl-CoA:carbon-dioxide ligase (ADP-forming) | Acetyl-CoA + Carboxybiotin-carboxyl-carrier protein → Holo-[carboxylase] + Malonyl-CoA | cytosol | 6.4.1.2 | peg3_1416 and peg3_1417 | -
Malonyl CoA acyl carrier protein S malonyltransferase | H+ + ACP + Malonyl-CoA ⇌ CoA + Malonyl-acyl-carrierprotein- | cytosol | 2.3.1.39, 2.3.1.85, 2.3.1.86 | peg3_1423 | -
7-methyl-octanoyl-ACP:malonyl-[acyl-carrier-protein] C-acyltransferase (decarboxylating) | Malonyl-acyl-carrierprotein- + 7-methyl-octanoyl-ACP → ACP + CO2 + 9-methyl-3-oxo-decanoyl-ACP | cytosol | 2.3.1.0 | (peg3_1426 or peg3_1413) and peg3_1421 | -
CoA:apo-[acyl-carrier-protein] pantetheinephosphotransferase | CoA + apo-ACP ⇌ ACP + Adenosine 3-5-bisphosphate | cytosol | 2.7.8.-, 2.7.8.7 | peg3_1400 | -
Adenosine 3 5 bisphosphate 3 phosphohydrolase | H2O + Adenosine 3-5-bisphosphate → Phosphate + AMP | cytosol | 3.1.3.7 | unknown gene | -
12-methyl-tetra-decanoyl-ACP:[acyl-carrier-protein] transferase | 2 H+ + CoA + 12-methyl-tetra-decanoyl-ACP ⇌ ACP + fa4coa | cytosol | 2.3.1.0 | peg3_1423 | -
12-methyl-tridecanoyl-ACP:[acyl-carrier-protein] transferase | 2 H+ + CoA + 12-methyl-tridecanoyl-ACP ⇌ ACP + fa1coa | cytosol | 2.3.1.0 | peg3_1423 | -
acetyl-CoA:[acyl-carrier-protein] S-acetyltransferase | Acetyl-CoA + ACP ⇌ CoA + Acetyl-ACP | cytosol | 2.3.1.179, 2.3.1.180, 2.3.1.38 | (peg3_1426 or peg3_1413) and peg3_1421 | -
Acyl acyl carrier protein malonyl acyl carrier protein C acyltransferase decarboxylating | Malonyl-acyl-carrierprotein- + Acetyl-ACP → ACP + CO2 + Acetoacetyl-ACP | cytosol | 2.3.1.179, 2.3.1.180, 2.3.1.41 | peg3_1421 and (peg3_1426 or peg3_1413) | -
(3R)-3-Hydroxybutanoyl-[acyl-carrier protein]:NADP+ oxidoreductase | NADP + (R)-3-Hydroxybutanoyl-[acyl-carrier protein] ⇌ NADPH + Acetoacetyl-ACP | cytosol | 1.1.1.100, 2.3.1.85, 2.3.1.86 | peg3_1422 | -
14-methyl-pentadecanoyl-ACP:[acyl-carrier-protein] transferase | 2 H+ + CoA + 14-methyl-pentadecanoyl-ACP ⇌ ACP + fa6coa | cytosol | 2.3.1.0 | peg3_1423 | -
9-methyl-3-oxo-decanoyl-ACP:NADP+ oxidoreductase | H+ + 9-methyl-3-oxo-decanoyl-ACP + NADPH ⇌ NADP + 9-methyl-3-hydroxy-decanoyl-ACP | cytosol | 1.1.1.0 | peg3_1422 | -
9-methyl-3-hydroxy-decanoyl-ACP hydro-lyase | 9-methyl-3-hydroxy-decanoyl-ACP → H2O + 9-methyl-trans-dec-2-enoyl-ACP | cytosol | 4.2.1.0 | unknown gene | -
9-methyl-trans-dec-2-enoyl-ACP:NADP+ oxidoreductase (A-specific) | H+ + NADPH + 9-methyl-trans-dec-2-enoyl-ACP → NADP + 9-methyl-decanoyl-ACP | cytosol | 1.3.1.0 | unknown gene | -
9-methyl-decanoyl-ACP:malonyl-[acyl-carrier-protein] C-acyltransferase (decarboxylating) | Malonyl-acyl-carrierprotein- + 9-methyl-decanoyl-ACP → ACP + CO2 + 11-methyl-3-oxo-dodecanoyl-ACP | cytosol | 2.3.1.0 | (peg3_1413 or peg3_1426) and peg3_1421 | -
11-methyl-3-oxo-dodecanoyl-ACP:NADP+ oxidoreductase | H+ + NADPH + 11-methyl-3-oxo-dodecanoyl-ACP ⇌ NADP + 11-methyl-3-hydroxy-dodecanoyl-ACP | cytosol | 1.1.1.0 | peg3_1422 | -
11-methyl-3-hydroxy-dodecanoyl-ACP hydro-lyase | 11-methyl-3-hydroxy-dodecanoyl-ACP → H2O + 11-methyl-trans-dodec-2-enoyl-ACP | cytosol | 4.2.1.0 | unknown gene | -
6-methyl-octanoyl-ACP:malonyl-[acyl-carrier-protein] C-acyltransferase (decarboxylating) | Malonyl-acyl-carrierprotein- + 6-methyl-octanoyl-ACP → ACP + CO2 + 8-methyl-3-oxo-decanoyl-ACP | cytosol | 2.3.1.0 | (peg3_1426 or peg3_1413) and peg3_1421 | -
8-methyl-3-oxo-decanoyl-ACP:NADP+ oxidoreductase | H+ + 8-methyl-3-oxo-decanoyl-ACP + NADPH ⇌ NADP + 8-methyl-3-hydroxy-decanoyl-ACP | cytosol | 1.1.1.0 | peg3_1422 | -
8-methyl-3-hydroxy-decanoyl-ACP hydro-lyase | 8-methyl-3-hydroxy-decanoyl-ACP → H2O + 8-methyl-trans-dec-2-enoyl-ACP | cytosol | 4.2.1.0 | unknown gene | -
8-methyl-trans-dec-2-enoyl-ACP:NADP+ oxidoreductase (A-specific) | H+ + NADPH + 8-methyl-trans-dec-2-enoyl-ACP → NADP + 8-methyl-decanoyl-ACP | cytosol | 1.3.1.0 | unknown gene | -
8-methyl-decanoyl-ACP:malonyl-[acyl-carrier-protein] C-acyltransferase (decarboxylating) | Malonyl-acyl-carrierprotein- + 8-methyl-decanoyl-ACP → ACP + CO2 + 10-methyl-3-oxo-dodecanoyl-ACP | cytosol | 2.3.1.0 | peg3_1421 and (peg3_1413 or peg3_1426) | -
10-methyl-3-oxo-dodecanoyl-ACP:NADP+ oxidoreductase | H+ + NADPH + 10-methyl-3-oxo-dodecanoyl-ACP ⇌ NADP + 10-methyl-3-hydroxy-dodecanoyl-ACP | cytosol | 1.1.1.0 | peg3_1422 | -
10-methyl-3-hydroxy-dodecanoyl-ACP hydro-lyase | 10-methyl-3-hydroxy-dodecanoyl-ACP → H2O + 10-methyl-trans-dodec-2-enoyl-ACP | cytosol | 4.2.1.0 | unknown gene | -
10-methyl-trans-dodec-2-enoyl-ACP:NADP+ oxidoreductase (A-specific) | H+ + NADPH + 10-methyl-trans-dodec-2-enoyl-ACP → NADP + 10-methyl-dodecanoyl-ACP | cytosol | 1.3.1.0 | unknown gene | -
10-methyl-dodecanoyl-ACP:malonyl-[acyl-carrier-protein] C-acyltransferase (decarboxylating) | Malonyl-acyl-carrierprotein- + 10-methyl-dodecanoyl-ACP → ACP + CO2 + 12-methyl-3-oxo-tetra-decanoyl-ACP | cytosol | 2.3.1.0 | (peg3_1426 or peg3_1413) and peg3_1421 | -
12-methyl-3-oxo-tetra-decanoyl-ACP:NADP+ oxidoreductase | H+ + NADPH + 12-methyl-3-oxo-tetra-decanoyl-ACP ⇌ NADP + 12-methyl-3-hydroxy-tetra-decanoyl-ACP | cytosol | 1.1.1.0 | peg3_1422 | -
12-methyl-3-hydroxy-tetra-decanoyl-ACP hydro-lyase | 12-methyl-3-hydroxy-tetra-decanoyl-ACP → H2O + 12-methyl-trans-tetra-dec-2-enoyl-ACP | cytosol | 4.2.1.0 | unknown gene | -
12-methyl-trans-tetra-dec-2-enoyl-ACP:NADP+ oxidoreductase (A-specific) | H+ + NADPH + 12-methyl-trans-tetra-dec-2-enoyl-ACP → NADP + 12-methyl-tetra-decanoyl-ACP | cytosol | 1.3.1.0 | unknown gene | -
12-methyl-tetra-decanoyl-ACP:malonyl-[acyl-carrier-protein] C-acyltransferase (decarboxylating) | Malonyl-acyl-carrierprotein- + 12-methyl-tetra-decanoyl-ACP → ACP + CO2 + 14-methyl-3-oxo-hexa-decanoyl-ACP | cytosol | 2.3.1.0 | peg3_1421 and (peg3_1426 or peg3_1413) | -
14-methyl-3-oxo-hexa-decanoyl-ACP:NADP+ oxidoreductase | H+ + NADPH + 14-methyl-3-oxo-hexa-decanoyl-ACP ⇌ NADP + 14-methyl-3-hydroxy-hexa-decanoyl-ACP | cytosol | 1.1.1.0 | peg3_1422 | -
14-methyl-3-hydroxy-hexa-decanoyl-ACP hydro-lyase | 14-methyl-3-hydroxy-hexa-decanoyl-ACP → H2O + 14-methyl-trans-hexa-dec-2-enoyl-ACP | cytosol | 4.2.1.0 | unknown gene | -
14-methyl-trans-hexa-dec-2-enoyl-ACP:NADP+ oxidoreductase (A-specific) | H+ + NADPH + 14-methyl-trans-hexa-dec-2-enoyl-ACP → NADP + 14-methyl-hexa-decanoyl-ACP | cytosol | 1.3.1.0 | unknown gene | -
13-methyl-tetra-decanoyl-ACP:malonyl-[acyl-carrier-protein] C-acyltransferase (decarboxylating) | Malonyl-acyl-carrierprotein- + 13-methyl-tetra-decanoyl-ACP → ACP + CO2 + 15-methyl-3-oxo-hexa-decanoyl-ACP | cytosol | 2.3.1.0 | peg3_1421 and (peg3_1413 or peg3_1426) | -
15-methyl-3-oxo-hexa-decanoyl-ACP:NADP+ oxidoreductase | H+ + NADPH + 15-methyl-3-oxo-hexa-decanoyl-ACP ⇌ NADP + 15-methyl-3-hydroxy-hexa-decanoyl-ACP | cytosol | 1.1.1.0 | peg3_1422 | -
15-methyl-3-hydroxy-hexa-decanoyl-ACP hydro-lyase | 15-methyl-3-hydroxy-hexa-decanoyl-ACP → H2O + 15-methyl-trans-hexa-dec-2-enoyl-ACP | cytosol | 4.2.1.0 | unknown gene | -
15-methyl-trans-hexa-dec-2-enoyl-ACP:NADP+ oxidoreductase (A-specific) | H+ + NADPH + 15-methyl-trans-hexa-dec-2-enoyl-ACP → NADP + 15-methyl-hexa-decanoyl-ACP | cytosol | 1.3.1.0 | unknown gene | -
11-methyl-dodecanoyl-ACP:malonyl-[acyl-carrier-protein] C-acyltransferase (decarboxylating) | Malonyl-acyl-carrierprotein- + 11-methyl-dodecanoyl-ACP → ACP + CO2 + 13-methyl-3-oxo-tetra-decanoyl-ACP | cytosol | 2.3.1.0 | (peg3_1413 or peg3_1426) and peg3_1421 | -
13-methyl-3-oxo-tetra-decanoyl-ACP:NADP+ oxidoreductase | H+ + NADPH + 13-methyl-3-oxo-tetra-decanoyl-ACP ⇌ NADP + 13-methyl-3-hydroxy-tetra-decanoyl-ACP | cytosol | 1.1.1.0 | peg3_1422 | -
butyryl acyl carrier protein malonyl acyl carrier protein C acyltransferase decarboxylating | Malonyl-acyl-carrierprotein- + Butyryl-ACP → ACP + CO2 + 3-Oxohexanoyl-[acp] | cytosol | 2.3.1.179, 2.3.1.180, 2.3.1.41 | peg3_1421 and (peg3_1413 or peg3_1426) | -
(3R)-3-Hydroxyhexanoyl-[acyl-carrier-protein]:NADP+ oxidoreductase | NADP + D-3-Hydroxyhexanoyl-[acp] ⇌ NADPH + 3-Oxohexanoyl-[acp] | cytosol | 1.1.1.100, 2.3.1.85, 2.3.1.86 | peg3_1422 | -
hexanoyl acyl carrier protein malonyl acyl carrier protein C acyltransferase decarboxylating | H+ + Malonyl-acyl-carrierprotein- + Hexanoyl-ACP → ACP + CO2 + 3-oxooctanoyl-acp | cytosol | 2.3.1.179, 2.3.1.180, 2.3.1.41 | (peg3_1426 or peg3_1413) and peg3_1421 | -
(3R)-3-Hydroxyoctanoyl-[acyl-carrier-protein]:NADP+ oxidoreductase | NADP + (R)-3-Hydroxyoctanoyl-[acyl-carrier protein] ⇌ H+ + NADPH + 3-oxooctanoyl-acp | cytosol | 1.1.1.100, 2.3.1.85, 2.3.1.86 | peg3_1422 | -
4-methyl-pentanoyl-ACP:malonyl-[acyl-carrier-protein] C-acyltransferase (decarboxylating) | Malonyl-acyl-carrierprotein- + 4-methyl-pentanoyl-ACP → ACP + CO2 + 6-methyl-3-oxo-heptanoyl-ACP | cytosol | 2.3.1.0 | (peg3_1413 or peg3_1426) and peg3_1421 | -
6-methyl-3-oxo-heptanoyl-ACP:NADP+ oxidoreductase | H+ + NADPH + 6-methyl-3-oxo-heptanoyl-ACP ⇌ NADP + 6-methyl-3-hydroxy-heptanoyl-ACP | cytosol | 1.1.1.0 | peg3_1422 | -
6-methyl-heptanoyl-ACP:malonyl-[acyl-carrier-protein] C-acyltransferase (decarboxylating) | Malonyl-acyl-carrierprotein- + 6-methyl-heptanoyl-ACP → ACP + CO2 + 8-methyl-3-oxo-nonanoyl-ACP | cytosol | 2.3.1.0 | peg3_1421 and (peg3_1426 or peg3_1413) | -
8-methyl-3-oxo-nonanoyl-ACP:NADP+ oxidoreductase | H+ + NADPH + 8-methyl-3-oxo-nonanoyl-ACP ⇌ NADP + 8-methyl-3-hydroxy-nonanoyl-ACP | cytosol | 1.1.1.0 | peg3_1422 | -
Decanoyl acyl carrier protein malonyl acyl carrier protein C acyltransferase decarboxylating | Malonyl-acyl-carrierprotein- + Decanoyl-ACP → ACP + CO2 + 3-oxododecanoyl-acp | cytosol | 2.3.1.179, 2.3.1.180, 2.3.1.41 | peg3_1421 and (peg3_1426 or peg3_1413) | -
(3R)-3-Hydroxydodecanoyl-[acyl-carrier-protein]:NADP+ oxidoreductase | NADP + D-3-Hydroxydodecanoyl-[acp] ⇌ NADPH + 3-oxododecanoyl-acp | cytosol | 1.1.1.100, 2.3.1.85, 2.3.1.86 | peg3_1422 | -
12-methyl-tridecanoyl-ACP:malonyl-[acyl-carrier-protein] C-acyltransferase (decarboxylating) | Malonyl-acyl-carrierprotein- + 12-methyl-tridecanoyl-ACP → ACP + CO2 + 14-methyl-3-oxo-pentadecanoyl-ACP | cytosol | 2.3.1.0 | (peg3_1426 or peg3_1413) and peg3_1421 | -
14-methyl-3-oxo-pentadecanoyl-ACP:NADP+ oxidoreductase | H+ + NADPH + 14-methyl-3-oxo-pentadecanoyl-ACP ⇌ NADP + 14-methyl-3-hydroxy-pentadecanoyl-ACP | cytosol | 1.1.1.0 | peg3_1422 | -
5-methyl-hexanoyl-ACP:malonyl-[acyl-carrier-protein] C-acyltransferase (decarboxylating) | Malonyl-acyl-carrierprotein- + 5-methyl-hexanoyl-ACP → ACP + CO2 + 7-methyl-3-oxo-octanoyl-ACP | cytosol | 2.3.1.0 | peg3_1421 and (peg3_1413 or peg3_1426) | -
7-methyl-3-oxo-octanoyl-ACP:NADP+ oxidoreductase | H+ + NADPH + 7-methyl-3-oxo-octanoyl-ACP ⇌ NADP + 7-methyl-3-hydroxy-octanoyl-ACP | cytosol | 1.1.1.0 | peg3_1422 | -
7-methyl-3-hydroxy-octanoyl-ACP hydro-lyase | 7-methyl-3-hydroxy-octanoyl-ACP → H2O + 7-methyl-trans-oct-2-enoyl-ACP | cytosol | 4.2.1.0 | unknown gene | -
7-methyl-trans-oct-2-enoyl-ACP:NADP+ oxidoreductase (A-specific) | H+ + NADPH + 7-methyl-trans-oct-2-enoyl-ACP → 7-methyl-octanoyl-ACP + NADP | cytosol | 1.3.1.0 | unknown gene | -
4-methyl-hexanoyl-ACP:malonyl-[acyl-carrier-protein] C-acyltransferase (decarboxylating) | Malonyl-acyl-carrierprotein- + 4-methyl-hexanoyl-ACP → ACP + CO2 + 6-methyl-3-oxo-octanoyl-ACP | cytosol | 2.3.1.0 | (peg3_1413 or peg3_1426) and peg3_1421 | -
6-methyl-3-oxo-octanoyl-ACP:NADP+ oxidoreductase | H+ + NADPH + 6-methyl-3-oxo-octanoyl-ACP ⇌ NADP + 6-methyl-3-hydroxy-octanoyl-ACP | cytosol | 1.1.1.0 | peg3_1422 | -
6-methyl-3-hydroxy-octanoyl-ACP hydro-lyase | 6-methyl-3-hydroxy-octanoyl-ACP → H2O + 6-methyl-trans-oct-2-enoyl-ACP | cytosol | 4.2.1.0 | unknown gene | -
6-methyl-trans-oct-2-enoyl-ACP:NADP+ oxidoreductase (A-specific) | H+ + NADPH + 6-methyl-trans-oct-2-enoyl-ACP → 6-methyl-octanoyl-ACP + NADP | cytosol | 1.3.1.0 | unknown gene | -
3-Oxooctodecanoyl-ACP:malonyl-[acyl-carrier-protein] C-acyltransferase (decarboxylating) | Malonyl-acyl-carrierprotein- + hexadecanoyl-acp → ACP + CO2 + 3-Oxooctodecanoyl-ACP | cytosol | 2.3.1.0 | peg3_1421 and (peg3_1426 or peg3_1413) | -
3-Hydroxyoctodecanoyl-ACP:NADP+ oxidoreductase | H+ + NADPH + 3-Oxooctodecanoyl-ACP ⇌ NADP + 3-Hydroxyoctodecanoyl-ACP | cytosol | 1.1.1.0 | peg3_1422 | -
8-methyl-nonanoyl-ACP:malonyl-[acyl-carrier-protein] C-acyltransferase (decarboxylating) | Malonyl-acyl-carrierprotein- + 8-methyl-nonanoyl-ACP → ACP + CO2 + 10-methyl-3-oxo-undecanoyl-ACP | cytosol | 2.3.1.0 | (peg3_1413 or peg3_1426) and peg3_1421 | -
10-methyl-3-oxo-undecanoyl-ACP:NADP+ oxidoreductase | H+ + NADPH + 10-methyl-3-oxo-undecanoyl-ACP ⇌ NADP + 10-methyl-3-hydroxy-undecanoyl-ACP | cytosol | 1.1.1.0 | peg3_1422 | -
Octanoyl acyl carrier protein malonyl acyl carrier protein C acyltransferase decarboxylating | Malonyl-acyl-carrierprotein- + Octanoyl-ACP → ACP + CO2 + 3-oxodecanoyl-acp | cytosol | 2.3.1.179, 2.3.1.180, 2.3.1.41 | peg3_1421 and (peg3_1413 or peg3_1426) | -
(3R)-3-Hydroxydecanoyl-[acyl-carrier-protein]:NADP+ oxidoreductase | NADP + (R)-3-Hydroxydecanoyl-[acyl-carrier protein] ⇌ H+ + NADPH + 3-oxodecanoyl-acp | cytosol | 1.1.1.100, 2.3.1.85, 2.3.1.86 | peg3_1422 | -
10-methyl-undecanoyl-ACP:malonyl-[acyl-carrier-protein] C-acyltransferase (decarboxylating) | Malonyl-acyl-carrierprotein- + 10-methyl-undecanoyl-ACP → ACP + CO2 + 12-methyl-3-oxo-tridecanoyl-ACP | cytosol | 2.3.1.0 | (peg3_1413 or peg3_1426) and peg3_1421 | -
12-methyl-3-oxo-tridecanoyl-ACP:NADP+ oxidoreductase | H+ + NADPH + 12-methyl-3-oxo-tridecanoyl-ACP ⇌ NADP + 12-methyl-3-hydroxy-tridecanoyl-ACP | cytosol | 1.1.1.0 | peg3_1422 | -
biotin-carboxyl-carrier-protein:carbon-dioxide ligase (ADP-forming) | ATP + H2CO3 + Holo-[carboxylase] ⇌ H+ + ADP + Phosphate + Carboxybiotin-carboxyl-carrier protein | cytosol | 6.3.4.14 | unknown gene and peg3_1418 and peg3_1420 and (peg3_1435 or peg3_687) | -
acetyl CoA acetoacetyl CoA C acetyltransferase thioester hydrolysing carboxymethyl forming | H2O + Acetyl-CoA + Acetoacetyl-CoA → H+ + CoA + HMG-CoA | cytosol | 2.3.3.10, 4.1.3.5 | peg3_529 | -
Mevalonate NAD oxidoreductase CoA acetylating | CoA + 2 NAD + Mevalonic acid ⇌ 2 H+ + 2 NADH + HMG-CoA | cytosol | 1.1.1.88 | peg3_869 | -
Acetyl-CoA:L-homoserine O-acetyltransferase | Acetyl-CoA + L-Homoserine → CoA + O-Acetyl-L-homoserine | cytosol | 2.3.1.31 | peg3_1138 or peg3_1137 | -
O acetyl L homoserine hydrogen sulfide S 3 amino 3 carboxypropyltransferase | H2S + O-Acetyl-L-homoserine → Homocysteine + Acetate | cytosol | 2.5.1.49, 4.2.99.10 | peg3_1392 or peg3_1386 | -
N-Acetyl-beta-alanine amidohydrolase | H2O + N-Acetyl-beta-alanine ⇌ Acetate + beta-Alanine | cytosol | 3.5.1.21 | peg3_791 | -
N-Acetyl-D-glucosamine-6-phosphate amidohydrolase | H2O + N-Acetyl-D-glucosamine 6-phosphate ⇌ Acetate + D-Glucosamine phosphate | cytosol | 3.5.1.25 | peg3_791 | -
N6-Acetyl-LL-2,6-diaminoheptanedioate amidohydrolase | H2O + N-acetyl-LL-2,6-diaminopimelate ⇌ Acetate + LL-2,6-Diaminopimelate | cytosol | 3.5.1.47 | peg3_1029 | -
O-Acetyl-L-homoserine succinate-lyase (adding cysteine) | L-Cysteine + O-Acetyl-L-homoserine ⇌ H+ + Cystathionine + Acetate | cytosol | 2.5.1.48 | peg3_1392 | -
L cystathionine cysteine lyase deaminating 2 oxobutanoate forming | H2O + Cystathionine → L-Cysteine + NH3 + 2-Oxobutyrate | cytosol | 4.4.1.1 | peg3_40 | -
4 Phosphopantothenate L cysteine ligase | ATP + L-Cysteine + 4-phosphopantothenate → PPi + 2 H+ + AMP + (R)-4'-Phosphopantothenoyl-L-cysteine | cytosol | 6.3.2.5, 6.3.2.51 | peg3_560 | -

Subsystem: Cytosol 0